GDP-L-fucose biosynthesis I (from GDP-D-mannose)

Organism: Mus musculus
Source: MouseCyc (gene list; steps from MetaCyc)

Steps:
1. GDP-α-D-mannose => GDP-4-dehydro-α-D-rhamnose + H2O (EC 4.2.1.47; GDPMANDEHYDRA-RXN)
2. GDP-4-dehydro-α-D-rhamnose => GDP-4-dehydro-6-deoxy-β-L-galactose (EC 5; FCLEPIM-RXN)
3. GDP-4-dehydro-6-deoxy-β-L-galactose + NADPH + H+ => GDP-β-L-fucose + NADP+ (EC 1; FCLREDUCT-RXN)

Genes (2): Gmds, Gfus

Identifier: PWY-66
Synonyms: GDP-L-fucose biosynthesis I (de novo synthesis)
Pathway class: GDP-sugar Biosynthesis
Part of: colanic acid building blocks biosynthesis; superpathway of GDP-mannose-derived O-antigen building blocks biosynthesis
Linked pathways: GDP-α-D-mannose -> GDP-mannose biosynthesis; GDP-α-D-mannose -> GDP-mannose biosynthesis
Expected taxonomic range: Bacteria; Eukaryota
Key reactions: GDP-L-fucose synthase; GDP-L-fucose synthase
References: PMID 12881408, 20035716, 9525924, 8910301

Summary (from the reference record of this pathway):
General Background

L-fucopyranose is an important monosaccharide found in a diverse array of organisms. It is a carbohydrate component of bacterial lipopolysaccharides, mammalian and plant glycoproteins (such as the human antigenic glycoproteins or glycolipids of erythrocyte membranes) and various plant cell wall polysaccharides. It is found in xyloglucans and rhamnogalacturonans I and II. Fucosylation is performed by fucosyltransferases which require the activated form GDP-L-fucose (GDP-Fuc) as the donor substrate.

The formation of GDP-L-fucose occurs via two routes: a) a de novo synthesis route from GDP-α-D-mannose (this pathway), and b) a salvage pathway leading to the formation of UDP-Fuc from free L-fucopyranose (GDP-L-fucose biosynthesis II (from L-fucose)).

Key Notes on the Enzymes:

The de novo synthesis of GDP-Fuc from GDP-D-mannose (GDP-Man) comprises three catalytic steps: a 4,6-dehydration, a 3,5-epimerization, and a 4-reduction. The first reaction step is catalyzed by GDP-mannose 4,6-dehydratase, which involved the formation of the intermediate GDP-4-dehydro-α-D-rhamnose. In Arabidopsis thaliana, the MUR1 encodes a protein which was shown to possess this catalytic activity. In bacteria (Escherichia coli), fungi (Mortierella alpina), plants (Arabidopsis thaliana) and humans, the second and third reactions steps have been shown to be catalyzed by a single bifunctional polypeptide: GDP-fucose synthase [PMID 12881408, 9525924, 8910301, 20035716]. The coexpression of Arabidopsis thaliana MUR1 and GER1 (encoding for GDP-4-keto-6-deoxymannose-3,5-epimerase-4-reductase) genes in yeast cells led to the production of GDP-Fuc from GDP-Man [PMID 12881408].
